OPLAH (Homo sapiens): relations recorded in PathBank
Pathway Commons derived these pairs by rule from the database's reactions. Any PMIDs belong to those reactions, and may not test the pair.

OPLAH catalyses a step that precedes the step catalysed by GPT [PMID 1931970, 9119391, 9516961, 9751079, 11863375, 21651516]; GPT2 [PMID 9751079, 11863375, 21651516]; PSAT1 [PMID 9516961, 9751079, 12633500, 21651516]; SLC25A22 [PMID 9516961, 9751079, 11897791, 14598172, 15592994, 34679360]; TAT.